# The HIV-1 TAT Peptide Translocator (HIV-TAT1) Family (TC 1.C.101)

Transporter Classification Database family. Class 1: Channels/Pores; subclass 1.C: Pore-Forming Toxins (Proteins and Peptides).

The HIV-1 Tat protein (101 aas) contains a small region, corresponding to residues (47)YGRKKRRQRRA(57), which is capable of translocating cargoes of different molecular sizes, such as proteins, DNA, RNA, or drugs, across the cell membrane in an apparently energy-independent manner (Ciobanasu et al., 2010; Durzyńska et al. 2015). The pathway that these peptides follow for entry into the cell has been the subject of strong controversy. This peptide is highly basic and hydrophilic. Therefore, a central question that any candidate mechanism has to answer is how this highly hydrophilic peptide is able to cross the hydrophobic barrier imposed by the cell membrane. Herce and Garcia (2007) proposed a mechanism for the spontaneous translocation of the Tat peptides across a lipid membrane. This mechanism involves strong interactions between the Tat peptides and the phosphate groups on both sides of the lipid bilayer, the insertion of charged side chains that nucleate the formation of a transient pore, followed by the translocation of the Tat peptides by diffusing on the pore surface. This mechanism explains how key ingredients, such as the cooperativity among the peptides, the large positive charge, and specifically, the arginine residue dependency, contribute to the uptake. The proposed mechanism also illustrates the importance of membrane fluctuations. Mechanisms that involve large fluctuations of the membrane structure, such as transient pores and the insertion of charged amino acid side chains, may be common and perhaps central to the functions of many membrane protein functions (Herce and Garcia, 2007). HIV-1 Tat directly induces mitochondrial membrane permeabilization and inactivates cytochrome c oxidase (Lecoeur et al., 2012).

HIV-Tat is secreted from cells in a phosphatidylinositol 4,5-bisphosphate (PI(4,5)P2)-dependent manner. Zeitler et al. 2015 showed that HIV-Tat forms membrane-inserted oligomers, a process that is accompanied by changes in secondary structure with a strong increase in antiparallel β sheet content. Oligomerization of HIV-Tat on membrane surfaces leads to the formation of membrane pores, as demonstrated by physical membrane passage of small fluorescent tracer molecules. Although membrane binding of HIV-Tat did not strictly depend on PI(4,5)P2, but, rather, was mediated by a range of acidic membrane lipids, a functional interaction between PI(4,5)P2 and HIV-Tat was required for efficient membrane pore formation by HIV-Tat oligomers. Tat can cross the membrane through an induced nanopore, the formation of which is induced by the transmembrane electrostatic potential difference (Quan et al. 2019). These properties are similar to what has been reported previously for fibroblast growth factor 2 (FGF2) (see TC# 1.A.108; Zeitler et al. 2015).

The catalytic and inhibitory effects on enzymatic digestion of Tat are associated with Ca2+ and Cu2+ ions, respectively, in response to binding interactions with trypsin. Considering the closer mimic of the real situation of HIV spread, measurements in the serum and on cells were also investigated. Transmembrane current measurements together with fluorescence microscopy imaging indicated the potential to perturb Tat transport in the serum environment and on cells (Wang et al. 2021).